Reaction: biochanin A (MNXM1728) + Reduced flavin (MNXM728242) + O2 (MNXM735438) = pratensein (MNXM3703) + Flavin (MNXM729101) + H2O (WATER)
Not balanced or not checked.
Compounds:
- biochanin A (MNXM1728; chebi:58194), C16H11O5, charge -1, SMILES COC1=CC=C(C2=COC3=C(C2=O)C(O)=CC([O-])=C3)C=C1
- Reduced flavin (MNXM728242; seedM:cpd21035), C12H11N4O2*, charge 0, SMILES [*]N1C2=CC(C)=C(C)C=C2NC2C(=O)NC(=O)N=C21
- O2 (MNXM735438; chebi:15379), O2, charge 0, SMILES O=O
- pratensein (MNXM3703; chebi:61323), C16H11O6, charge -1, SMILES COC1=C(O)C=C(C2=COC3=C(C2=O)C(O)=CC([O-])=C3)C=C1
- Flavin (MNXM729101; seedM:cpd11630), C12H9N4O2*, charge 0, SMILES [*]N1C2=CC(C)=C(C)C=C2N=C2C(=O)NC(=O)N=C21
- H2O (WATER; mnx:WATER), H2O, charge 0, SMILES [H]O[H]

The same reaction in each source database:
- ModelSEED: O2 + Biochanin A + Reduced flavin = H2O + H+ + Pratensein + Flavin

Names: isoflavone 3'-hydroxylase
EC numbers: 1.14.14.88 (isoflavone 3'-hydroxylase)
Source identifiers: ModelSEED rxn41385
MetaNetX MNXR184022
